MNXR147712: N-acylneuraminate-9-phosphatase

Reaction: an N-acylneuraminate (MNXM731944) + phosphate (MNXM9) = an N-acyl-neuraminate 9-phosphate (MNXM733302) + H2O (WATER)
Not balanced or not checked.
Compounds:
- an N-acylneuraminate (MNXM731944; chebi:60073), C10H15NO9*, charge -1, SMILES [*]C(=O)N[C@H]1[C@H]([C@H](O)[C@H](O)CO)OC(O)(C(=O)[O-])C[C@@H]1O
- phosphate (MNXM9; chebi:43474), HO4P, charge -2, SMILES [H]OP(=O)([O-])[O-]
- an N-acyl-neuraminate 9-phosphate (MNXM733302; metacycM:CPD-624), C10H14NO12P*, charge -3, SMILES [*]C(=O)NC1[C@H]([C@H](O)[C@H](O)COP(=O)([O-])[O-])OC(O)(C(=O)[O-])C[C@@H]1O
- H2O (WATER; mnx:WATER), H2O, charge 0, SMILES [H]O[H]
EC numbers: 3.1.3.29 (N-acylneuraminate-9-phosphatase)

The same reaction in each source database:
- MetaCyc N-ACYLNEURAMINATE-9-PHOSPHATASE-RXN: an N-acyl-neuraminate 9-phosphate + H2O => an N-acyl-neuraminate + phosphate
